amyloid beta-protein (23-35)
Homo sapiens, Comparative Toxicogenomics Database, MeSH C000604414

Effects on cell and tissue processes:
- [amyloid beta-protein (1-40) co-treated with amyloid beta-protein (23-35)] promotes the reaction [[lead acetate results in increased abundance of Lead] which affects regulation of mitochondrial membrane potential], in Neurons, Cell Line, Tumor, Mitochondria (PMID 35300571)
